MNXR199916: reaction in the MetaNetX namespace

Reaction: sucrose + isomaltose = D-fructose + 6-alpha-maltosylglucose
Mass and charge balanced.
Compounds:
- sucrose (MNXM1104180; chebi:17992), C12H22O11, charge 0, SMILES OC[C@H]1O[C@@](CO)(O[C@H]2O[C@H](CO)[C@@H](O)[C@H](O)[C@H]2O)[C@@H](O)[C@@H]1O
- isomaltose (MNXM1107787; chebi:28189), C12H22O11, charge 0, SMILES OC[C@H]1O[C@H](OC[C@H]2OC(O)[C@H](O)[C@@H](O)[C@@H]2O)[C@H](O)[C@@H](O)[C@@H]1O
- D-fructose (MNXM1363862; chebi:37721), C6H12O6, charge 0, SMILES OC[C@H]1OC(O)(CO)[C@@H](O)[C@@H]1O
- 6-alpha-maltosylglucose (MNXM732025; chebi:28191), C18H32O16, charge 0, SMILES OC[C@H]1O[C@H](O[C@H]2[C@H](O)[C@@H](O)[C@@H](OC[C@H]3OC(O)[C@H](O)[C@@H](O)[C@@H]3O)O[C@@H]2CO)[C@H](O)[C@@H](O)[C@@H]1O
EC numbers: 2.4.1.ev

The same reaction in each source database:
- MetaCyc RXN-23248: sucrose + isomaltose => D-fructofuranose + isopanose
